GRTP1-AS1 (Homo sapiens): relations recorded in Comparative Toxicogenomics Database

GRTP1-AS1 is affected by gold molecular entity [PMID 34973136]; propofol [PMID 35238236].